A compound

Properties
Formula: C44H50CoN4O16
Exact mass: 949.2554
Mol weight: 949.82

Reactions
Cobalt-precorrin 3 + S-Adenosyl-L-methionine <=> this compound + S-Adenosyl-L-homocysteine (R05809, EC 2.1.1.131)
this compound + S-Adenosyl-L-methionine <=> Cobalt-precorrin 5A + S-Adenosyl-L-homocysteine (R05810, EC 2.1.1.271)
S-Adenosyl-L-methionine + Cobalt-factor III + Reduced acceptor <=> S-Adenosyl-L-homocysteine + this compound + Acceptor (R11580, EC 2.1.1.272)

Pathways
Porphyrin metabolism (map00860)
Metabolic pathways (map01100)
Biosynthesis of cofactors (map01240)

Modules
Cobalamin biosynthesis, anaerobic, uroporphyrinogen III => sirohydrochlorin => cobyrinate a,c-diamide (M00924)

This compound is Cobalt-precorrin 4.
KEGG compound C11540

Cross-references
PubChem: 13707
ChEBI: 3792
